Ortholog: leucine zipper putative tumor suppressor 1
KEGG ortholog K26460
Symbol: LZTS1

## Diseases
Esophageal cancer (H00017)

## Functional classification
KEGG Orthology (KO) > Not Included in Pathway or Brite > Unclassified: signaling and cellular processes > Signaling proteins

## Genes in model organisms
Homo sapiens (human): LZTS1
Mus musculus (house mouse): Lzts1
Rattus norvegicus (rat): Lzts1
Danio rerio (zebrafish): lzts1

## References
Ishii H et al. The FEZ1 gene at chromosome 8p22 encodes a leucine-zipper protein, and its expression is altered in multiple human tumors. Proc Natl Acad Sci U S A 96:3928-33 (1999) doi:10.1073/pnas.96.7.3928
